RAB32
Organism: Homo sapiens
Identifier: Q13637
Protein name: Ras-related protein Rab-32

Regulation collected from pathway and interaction resources:
1. HPS1+HPS4 complex activates RAB32 [SIGNOR; PMID 23174301]
2. AR (Androgen receptor) regulates transcription of RAB32 [HTRIdb; PMID 20610535]
3. hsa-miR-124-3p targets the mRNA of RAB32 [miRTarBase; PMID 32974168]
4. Binding partners, no direction known: LRRK2 [HINT, IntAct, Lit-BM-17; PMID 25360523, 31552791]; PRKAR2A [HPRD, Lit-BM-17; PMID 12186851]

Intercellular roles and location: intracellular